OptFlux repository model iTT548: Inorganic Ion Transport and Metabolism
Organism: an organism that the file does not name
1 reaction.

1. R568
   2 Oxygen + Hydrogen sulfide -> 2 Hydron + Sulfate  (cytoplasm)